H2-Eb1 (MGI:MGI:95901)
GO-CAM causal activity model. Organism: Mus musculus.

Annotated activities:
- H2-Eb1 acts causally upstream of or within antigen processing and presentation of exogenous peptide antigen via MHC class II [PMID 11027433]
- H2-Eb1 has protein binding; input Dpm2 [PMID 11591653]